An enzyme

Reaction:
- a (2R)-2-hydroxy Cn-fatty acid + O2 = a Cn-1-fatty acid + H2O + CO2

Reactions in KEGG:
- (2R)-2-Hydroxy fatty acid + Oxygen <=> Fatty acid + H2O + CO2 (R12585)

Substrates:
- (2R)-2-hydroxy Cn-fatty acid; O2

Products:
- Cn-1-fatty acid; H2O; CO2

This enzyme is 2-hydroxy fatty acid dioxygenase.
EC 1.14.18.12
Class: Oxidoreductases > Acting on paired donors, with incorporation or reduction of molecular oxygen > With another compound as one donor, and incorporation of one atom of oxygen into the other donor
Systematic name: 2-hydroxyfatty acid:oxygen oxidoreductase (CO2,H2O-forming)
Also called: MPO1 (gene name)

Comment:
- Requires iron(II). The enzyme, characterized from yeast, is involved in phytosphingosine metabolism. The reaction is mediated by iron(IV) peroxide and results in the release of a water molecule and a carbon dioxide molecule, shortening the substrate by a single carbon atom and forming an odd-numbered fatty acid. Both oxygen atoms of the original carboxylate group are released - one as the leaving water molecule, the other as one of the oxygens of the carbon dioxide molecule. The two oxygen atoms in the newly-formed carboxylate originate from the 2-hydroxy group and from molecular oxygen, respectively. The other oxygen atom of the molecular oxygen is incorporated into the leaving CO2 molecule. The enzyme from the yeast Saccharomyces cerevisiae is active at least toward C14 to C26 2-hydroxyfatty acids, but not against C8 2-hydroxyfatty acid.

Orthologs:
- 2-hydroxy fatty acid dioxygenase (MPO1, K24121): budding yeast MPO1

History:
- EC 1.14.18.12 created 2020

References:
- Kondo N et al. Identification of the phytosphingosine metabolic pathway leading to odd-numbered fatty acids. Nat Commun 5:5338 (2014) PMID:25345524
- Seki N et al. Yeast Mpo1 Is a Novel Dioxygenase That Catalyzes the alpha-Oxidation of a 2-Hydroxy Fatty Acid in an Fe(2+)-Dependent Manner. Mol Cell Biol 39:e00428-18 (2019) PMID:30530523
